TAGAP
Organism: Homo sapiens
Identifier: Q8N103
Protein name: T-cell activation Rho GTPase-activating protein

Regulation collected from pathway and interaction resources:
- EPHB2 (Ephrin type-B receptor 2) acts on TAGAP [PhosphoSite, Sparser; PMID 32312989]
- FOXP3 (Forkhead box protein P3) regulates transcription of TAGAP [HTRIdb; PMID 20554955]
- Phosphorylation at Tyr310 by EPHB2 [PhosphoSite, Sparser; PMID 32312989]

Intercellular roles and location: intracellular